S-adenosyl-L-methionine:cobalt-precorrin-7 C5-methyltransferase
KEGG reaction R07775

Equation:
Cobalt-precorrin 7 + S-Adenosyl-L-methionine <=> Cobalt-precorrin 8 + S-Adenosyl-L-homocysteine

Compounds:
  S-Adenosyl-L-methionine (C00019, C15H22N6O5S)
  S-Adenosyl-L-homocysteine (C00021, C14H20N6O5S)
  Cobalt-precorrin 8 (C11545, C45H59CoN4O14)
  Cobalt-precorrin 7 (C16244, C44H57CoN4O14)

Substrate-product pairs:
  S-Adenosyl-L-methionine / S-Adenosyl-L-homocysteine (RC00003)
  Cobalt-precorrin 8 / Cobalt-precorrin 7 (RC02053)

Pathways:
  Porphyrin metabolism (map00860)
  Metabolic pathways (map01100)
  Biosynthesis of cofactors (map01240)

Modules:
  Cobalamin biosynthesis, anaerobic, uroporphyrinogen III => sirohydrochlorin => cobyrinate a,c-diamide (M00924)

Enzymes:
  cobalt-precorrin-7 (C5)-methyltransferase (EC 2.1.1.289)

Orthologs:
  precorrin-6B C5,15-methyltransferase / cobalt-precorrin-6B C5,C15-methyltransferase (cobL-cbiET, K00595)
  cobalt-precorrin-7 (C5)-methyltransferase (cbiE, K03399)

Cross-references:
  RHEA: 34594
